MNXR160112: O-antigen group O:7 polymerase yielding a very long O antigen chain length (100 repeat units)

Reaction: Periplasmic O antigen group O:7 polysaccharide with a very long chain length (100 repeat units) (MNXM1092407) + 99 undecaprenyl diphosphate (MNXM1364680) = 100 Cytoplasmic O antigen group O:7 repeat unit on undecaprenyl diphosphate carrier (MNXM1094392)
Not balanced or not checked.
Compounds:
- Periplasmic O antigen group O:7 polysaccharide with a very long chain length (100 repeat units) (MNXM1092407; biggM:OA7_VL)
- undecaprenyl diphosphate (MNXM1364680; chebi:53042), C55H92O7P2, charge 0, SMILES CC(C)=CCCC(C)=CCCC(C)=CCCC(C)=CCCC(C)=CCCC(C)=CCCC(C)=CCCC(C)=CCCC(C)=CCCC(C)=CCCC(C)=CCOP(=O)(O)OP(=O)(O)O
- Cytoplasmic O antigen group O:7 repeat unit on undecaprenyl diphosphate carrier (MNXM1094392; biggM:udcpdglcnac_b1_3_man_a1_2_man_a_2_man_b1_2_man)

The same reaction in each source database:
- BiGG OA7PVL (O-antigen group O:7 polymerase yielding a very long O antigen chain length (100 repeat units)): 99 Undecaprenyl diphosphate + Periplasmic O antigen group O:7 polysaccharide with a very long chain length (100 repeat units) = 100 Cytoplasmic O antigen group O:7 repeat unit on undecaprenyl diphosphate carrier
